Strc (MGI:MGI:2153816)
Organism: Mus musculus
Type: Gene Ontology causal activity model

Annotated activities:
- Strc acts causally upstream of or within auditory receptor cell stereocilium organization (occurs in cellular_component; occurs in cochlear outer hair cell) [PMID 30801007]
- Strc acts causally upstream of or within auditory receptor cell stereocilium organization (occurs in cochlear outer hair cell) [PMID 18849963]
- Strc has no recorded molecular function [GO_REF:0000015]
- Strc acts causally upstream of or within detection of mechanical stimulus involved in sensory perception of sound [PMID 18849963]
- Strc acts causally upstream of or within sensory perception of sound [PMID 11687802]
Other statements:
- Strc (located in stereocilium tip (part of auditory hair cell; part of cochlea)) [PMID 31448880]
- Strc (located in stereocilium tip (part of cochlea; part of cochlear outer hair cell)) [PMID 24920589]
- Strc (located in stereocilium tip) [PMID 18849963]